Regulon: PaaR regulon
Species: Rhodococcus erythropolis PR4
Database: RegPrecise 3
Biological process: Phenylacetic acid degradation
Effector: Phenylacetyl-CoA
Regulator family: TetR
Regulator locus tag: RER_55540
Regulog: PaaR - Nocardiaceae
Regulator type: Transcription factor
Regulation mode: repressor
Size: 10 genes in 3 operons
Method: comparative genomics reconstruction; positions are relative to the first gene's start codon

Regulated operons:
Operon paaA-paaB-paaC-paaD-paaE-paaK
  Site: ACCAACCGATCATTCGGTAATA at -35 (score 5.6)
  paaA (RER_55500): Phenylacetate-CoA oxygenase, PaaA subunit
  paaB (RER_55490): Phenylacetate-CoA oxygenase, PaaB subunit
  paaC (RER_55480): Phenylacetate-CoA oxygenase, PaaC subunit
  paaD (RER_55470): Phenylacetate-CoA oxygenase, PaaD subunit
  paaE (RER_55460): Probable phenylacetic acid degradation NADH oxidoreductase paaE (EC 1.-.-.-)
  paaK (RER_55450): Phenylacetate-coenzyme A ligase (EC 6.2.1.30)
Operon paaZ-ethD-paaI
  Site: ACCGACCGAACGTACGGTGAGA at -32 (score 5.6)
  paaZ (RER_55550): Aldehyde dehydrogenase (EC 1.2.1.3), PaaZ
  ethD (RER_55560): Possible ethyl tert-butyl ether degradation protein EthD
  paaI (RER_55570): Phenylacetic acid degradation protein PaaI, thioesterase
Operon paaR
  Site: AATAACCGAACATTCGGTCGTT at -80 (score 6)
  paaR (RER_55540): Transcriptional regulator of phenylacetic acid degradation, TetR family
